Reaction: H(+) + lanosterol + NADPH = 24,25-dihydrolanosterol + NADP(+)
Mass and charge balanced.
Compounds:
- H(+) (MNXM1; mnx:PROTON), H, charge 1, SMILES [H+]
- lanosterol (MNXM736942; chebi:16521), C30H50O, charge 0, SMILES CC(C)=CCC[C@@H](C)[C@H]1CC[C@@]2(C)C3=C(CC[C@]12C)[C@@]1(C)CC[C@H](O)C(C)(C)[C@@H]1CC3
- NADPH (MNXM738702; chebi:57783), C21H26N7O17P3, charge -4, SMILES NC(=O)C1=CN([C@@H]2O[C@H](COP(=O)([O-])OP(=O)([O-])OC[C@H]3O[C@@H](N4C=NC5=C4N=CN=C5N)[C@H](OP(=O)([O-])[O-])[C@@H]3O)[C@@H](O)[C@H]2O)C=CC1
- 24,25-dihydrolanosterol (MNXM4307; chebi:28113), C30H52O, charge 0, SMILES CC(C)CCC[C@@H](C)[C@H]1CC[C@@]2(C)C3=C(CC[C@]12C)[C@@]1(C)CC[C@H](O)C(C)(C)[C@@H]1CC3
- NADP(+) (MNXM5; chebi:58349), C21H25N7O17P3, charge -3, SMILES NC(=O)C1=CC=C[N+]([C@@H]2O[C@H](COP(=O)([O-])OP(=O)([O-])OC[C@H]3O[C@@H](N4C=NC5=C4N=CN=C5N)[C@H](OP(=O)([O-])[O-])[C@@H]3O)[C@@H](O)[C@H]2O)=C1

The same reaction in each source database:
- BiGG: Nicotinamide adenine dinucleotide phosphate + 24,25-Dihydrolanosterol = H+ + Nicotinamide adenine dinucleotide phosphate - reduced + Lanosterol C30H50O
- KEGG: Lanosterol + NADPH + H+ <=> 24,25-Dihydrolanosterol + NADP+
- MetaCyc: 24,25-dihydrolanosterol + NADP+ <= lanosterol + NADPH + H+
- Rhea: lanosterol + NADPH + H(+) = 24,25-dihydrolanosterol + NADP(+)
- ModelSEED: NADPH + H+ + Lanosterol = NADP + 24,25-Dihydrolanosterol
- VMH: h + Nicotinamide adenine dinucleotide phosphate - reduced + lanosterol => Nicotinamide adenine dinucleotide phosphate + 24,25-Dihydrolanosterol

Names: lanosterol delta24-reductase; R03689; Delta(24)-sterol reductase
EC numbers: 1.3.1.72 (Delta(24)-sterol reductase)
Source identifiers: BiGG RE2407C, KEGG R03689, MetaCyc RXN66-10, Rhea 33919, ModelSEED rxn02618, VMH RE2407C
MetaNetX MNXR108343
